MNXR207030: reaction in the MetaNetX namespace

Reaction: L-leucine (MNXM1106761) + L-valine (MNXM199) + L-tryptophan (MNXM741553) = Tryptophanyl-Leucyl-Valine (MNXM1560785) + 2 H2O (WATER)
Mass and charge balanced.
Compounds:
- L-leucine (MNXM1106761; chebi:57427), C6H13NO2, charge 0, SMILES CC(C)C[C@H]([NH3+])C(=O)[O-]
- L-valine (MNXM199; chebi:57762), C5H11NO2, charge 0, SMILES CC(C)[C@H]([NH3+])C(=O)[O-]
- L-tryptophan (MNXM741553; chebi:57912), C11H12N2O2, charge 0, SMILES [NH3+][C@@H](CC1=CNC2=C1C=CC=C2)C(=O)[O-]
- Tryptophanyl-Leucyl-Valine (MNXM1560785; vmhM:trpleuval), C22H32N4O4, charge 0, SMILES CC(C)CC(N=C(O)C(N)CC1=CNC2=CC=CC=C12)C(O)=NC(C(=O)O)C(C)C
- H2O (WATER; mnx:WATER), H2O, charge 0, SMILES [H]O[H]

The same reaction in each source database:
- VMH TRPLEUVALr: 2 Water + Tryptophanyl-Leucyl-Valine => L-leucine + L-tryptophan + L-valine
